Peptidoglycan biosynthesis in Bradyrhizobium sp. (strain ORS 278)

Class: Cell wall biogenesis

Member: D-alanine--D-alanine ligase, gene ddl (BRADO2810), UniProt A4YRU4, EC 6.3.2.4
  2 D-alanine + ATP = D-alanyl-D-alanine + ADP + phosphate + H(+) [RHEA:11224]
  Cofactors: Mg(2+), Mn(2+)
  Location: Cytoplasm
  Evidence for the pathway: by sequence model
Member: Phospho-N-acetylmuramoyl-pentapeptide-transferase, gene mraY (BRADO5662), UniProt A4YZK6, EC 2.7.8.13
  UDP-N-acetyl-alpha-D-muramoyl-L-alanyl-gamma-D-glutamyl-meso-2,6-diaminopimeloyl-D-alanyl-D-alanine + di-trans,octa-cis-undecaprenyl phosphate = di-trans,octa-cis-undecaprenyl diphospho-N-acetyl-alpha-D-muramoyl-L-alanyl-D-glutamyl-meso-2,6-diaminopimeloyl-D-alanyl-D-alanine + UMP [RHEA:28386]
  Cofactors: Mg(2+)
  Location: Cell inner membrane; Multi-pass membrane protein
  Evidence for the pathway: by sequence model
Member: UDP-N-acetylenolpyruvoylglucosamine reductase, gene murB (BRADO5657), UniProt A4YZK1, EC 1.3.1.98
  UDP-N-acetyl-alpha-D-muramate + NADP(+) = UDP-N-acetyl-3-O-(1-carboxyvinyl)-alpha-D-glucosamine + NADPH + H(+) [RHEA:12248]
  Cofactors: FAD
  Location: Cytoplasm
  Function: Cell wall formation.
  Evidence for the pathway: by sequence model
Member: UDP-N-acetylmuramate--L-alanine ligase, gene murC (BRADO5658), UniProt A4YZK2, EC 6.3.2.8
  UDP-N-acetyl-alpha-D-muramate + L-alanine + ATP = UDP-N-acetyl-alpha-D-muramoyl-L-alanine + ADP + phosphate + H(+) [RHEA:23372]
  Location: Cytoplasm
  Evidence for the pathway: by sequence model
Member: UDP-N-acetylglucosamine--N-acetylmuramyl-(pentapeptide) pyrophosphoryl-undecaprenol N-acetylglucosamine transferase, gene murG (BRADO5659), UniProt A4YZK3, EC 2.4.1.227
  di-trans,octa-cis-undecaprenyl diphospho-N-acetyl-alpha-D-muramoyl-L-alanyl-D-glutamyl-meso-2,6-diaminopimeloyl-D-alanyl-D-alanine + UDP-N-acetyl-alpha-D-glucosamine = di-trans,octa-cis-undecaprenyl diphospho-[N-acetyl-alpha-D-glucosaminyl-(1->4)]-N-acetyl-alpha-D-muramoyl-L-alanyl-D-glutamyl-meso-2,6-diaminopimeloyl-D-alanyl-D-alanine + UDP + H(+) [RHEA:31227]
  Location: Cell inner membrane; Peripheral membrane protein; Cytoplasmic side
  Evidence for the pathway: by sequence model
